# Pou4f3 (POU domain, class 4, transcription factor 3)

Organism: Mus musculus
Source: TRRUST v2
Content: regulatory links found by sentence-based text mining and checked by hand

Targets, direction not stated (1):
- Myo6 (myosin VI): PMID 24535414
